MNXR151500: procollagen-proline 4-dioxygenase

Reaction: 2-oxoglutarate (MNXM1368744) + (Pro-Pro-Gly)10 (MNXM163989) + O2 (MNXM735438) = CO2 (MNXM13) + (Pro-4-hydroxy-Pro-Gly)10 (MNXM163988) + succinate (MNXM25)
Not balanced or not checked.
Compounds:
- 2-oxoglutarate (MNXM1368744; chebi:16810), C5H4O5, charge -2, SMILES O=C([O-])CCC(=O)C(=O)[O-]
- (Pro-Pro-Gly)10 (MNXM163989; sabiorkM:27673)
- O2 (MNXM735438; chebi:15379), O2, charge 0, SMILES O=O
- CO2 (MNXM13; chebi:16526), CO2, charge 0, SMILES O=C=O
- (Pro-4-hydroxy-Pro-Gly)10 (MNXM163988; sabiorkM:27672)
- succinate (MNXM25; chebi:30031), C4H4O4, charge -2, SMILES O=C([O-])CCC(=O)[O-]
EC numbers: 1.14.11.2 (procollagen-proline 4-dioxygenase)

The same reaction in each source database:
- SABIO-RK 12392: O2 + 2-Oxoglutarate + (Pro-Pro-Gly)10 = CO2 + Succinate + (Pro-4-hydroxy-Pro-Gly)10
